Target: ZNF627
Organism: Homo sapiens
Identifier: Q7L945
Protein name: Zinc finger protein 627

Regulation collected from pathway and interaction resources:
- Binding partners, no direction known: CCNDBP1 [HINT, IntAct; PMID 33961781, 25416956]

Intercellular roles and location: intracellular